Regulator: Core mediator complex
Type: complex
Organism: Homo sapiens
Identifier: SIGNOR-C405
Members: MED19, MED7, MED14, MED24, MED6, MED26, MED21, MED22, MED1, MED27, MED25, MED8, MED30, MED15, MED10, MED18, MED28, MED20, MED4, MED17, MED9, MED29, MED11, MED23, MED16, MED31

Targets:
- Core mediator complex (complex) up-regulates the activity of RNA Polymerase II (complex) by binding. PMID 25693131